Reaction: 2 H(+) (MNXM1) + 2 C-terminal proteinogenic amino-acid residue (MNXM729060) = a factor Va (MNXM8599) + H2O (WATER)
Mass and charge balanced.

The same reaction in each source database:
- MetaCyc: H2O + a factor Va => 2 a peptide + 2 H+

Names: activated protein C (thrombin-activated peptidase)
EC numbers: 3.4.21.69 (activated protein C (thrombin-activated peptidase))
Source identifiers: MetaCyc 3.4.21.69-RXN
MetaNetX MNXR115492
